ribosylpyrimidine nucleosidase
Rhea reaction RHEA:27958

Enzyme classification: EC 3.2.2.8, ribosylpyrimidine nucleosidase
Equation: cytidine + H2O = cytosine + D-ribose
Participants:
- cytidine: CHEBI:17562; formula C9H13N3O5, charge 0; SMILES Nc1ccn([C@@H]2O[C@H](CO)[C@@H](O)[C@H]2O)c(=O)n1
- H2O [water]: CHEBI:15377; formula H2O, charge 0; SMILES O
- cytosine: CHEBI:16040; formula C4H5N3O, charge 0; SMILES Nc1cc[nH]c(=O)n1
- D-ribose [D-ribofuranose]: CHEBI:47013; formula C5H10O5, charge 0; SMILES OC[C@H]1OC(O)[C@H](O)[C@@H]1O
Reaction SMILES (left to right): NC1=NC(=O)N([C@@H]2O[C@H](CO)[C@@H](O)[C@H]2O)C=C1.[H]O[H]>>NC1=NC(=O)NC=C1.OC[C@H]1OC(O)[C@H](O)[C@@H]1O
Status: approved, chemically balanced.
Gene Ontology function: GO:0050263 ribosylpyrimidine nucleosidase activity
Cross-references: EcoCyc RXN0-361; MetaCyc RXN0-361; KEGG R02137
Specific form of: a pyrimidine ribonucleoside + H2O = a pyrimidine nucleobase + D-ribose (RHEA:56816)

Enzymes curated in Swiss-Prot (1 proteins, 1 organisms):
- Caenorhabditis elegans: Y43F8C.13, Nucleoside hydrolase (Q9XWN7; experimental; PMID:12777783)

Literature: PMID:15130467
